Temporal and Evolutionary Dynamics of Two-Component Signaling Pathways
Temporal and Evolutionary Dynamics of Two-Component Signaling Pathways. Michael E. Salazar, et al. Curr Opin Microbiol. ;24:7-14. PMC4380680, F2

(a) Canonical two-component systems expand and diversify through gene duplication and subsequent divergence. After a pathway duplication, the specificity residues on the two identical systems diverge, such that each pathway continues to interact while reducing cross-talk between the two systems. (b) Two possible model for the origin of the phosphorelay driving B. subtilis sporulation. (top) Two canonical two-component pathways could have merged, with the response regulator of one pathway becoming the phosphodonor to another histidine kinase which then lost autophosphorylation activity. (bottom) KinA could have evolved to cross-talk with an existing response regulator with subsequent co-option of Spo0B as a histidine phosphotransferase and changes in KinA to prefer Spo0F over Spo0A.

Text mining of the figure suggests these Homo sapiens genes: HK1, HK2
